Pathway: fatty acid biosynthesis
Organism: Bacillus cytotoxicus (strain DSM 22905 / CIP 110041 / 391-98 / NVH 391-98)

Class: Lipid metabolism

Member: Acyl carrier protein, gene acpP (Bcer98_2502), UniProt A7GRI0
  Location: Cytoplasm
  Function: Carrier of the growing fatty acid chain in fatty acid biosynthesis.
  Evidence for the pathway: by sequence model
